Regulated entity: PYGO1
Type: protein
Organism: Homo sapiens
Identifier: Q9Y3Y4
Protein name: Pygopus homolog 1

Curated causal relations that act on it:
BCL9 (B-cell CLL/lymphoma 9 protein) up-regulates PYGO1 by binding.
  Evidence (PMID 11955446; Homo sapiens, B-lymphocyte): Here we report the identification of two segment polarity genes in drosophila, legless (lgs), and pygopus (pygo), and we show that their products are required for wnt signal transduction at the level of nuclear beta-catenin. Lgs encodes the homolog of human bcl9, and we provide genetic and molecular evidence that these proteins exert their function by physically linking pygo to beta-catenin.